MGC152083 protein (gene MGC152083, UniProt A6QNU7, BMDBP01805)

Organism: Bos taurus
Type: enzyme
General function: Involved in nucleic acid binding

Associated metabolites
trans-Aconitic acid; Zinc